SNX5 (Homo sapiens): relations recorded in Comparative Toxicogenomics Database
This database curates links between chemicals and genes. Its gene-to-gene pairs are inferred by rule, often only because both genes are linked to the same chemical, so the cited papers may not show a direct effect.

SNX5 has its state changed by OGA.
SNX5 is affected by (-)-demecolcine [PMID 23649840]; 2,3,7,8-tetrachlorodibenzodioxine [PMID 20106945, 21632981]; 2,4,6-tribromophenol [PMID 31675489]; 2,4-dibromophenyl 2,4,6-tribromophenyl ether [PMID 31675489]; 2-methylcholine [PMID 21179406]; 4-phenylbutyric acid [PMID 14583596]; Acetylglucosamine [PMID 18047607]; Resveratrol [PMID 25888808]; Vincristine [PMID 23649840]; acrolein [PMID 32699268, 32845096]; all-trans-retinoic acid [PMID 23724009]; alpha-pinene [PMID 32699268]; aristolochic acid A [PMID 33212167]; benzo[a]pyrene diol epoxide I [PMID 19150397]; bisphenol A [PMID 21786754, 30903817, 31675489]; cobalt dichloride [PMID 19320972, 24386269]; crocidolite asbestos [PMID 18687144]; decabromodiphenyl ether [PMID 31675489]; dicrotophos [PMID 28302478]; enzyme inhibitor [PMID 23301498]; ethyl methanesulfonate [PMID 23649840]; formaldehyde [PMID 20655997]; ivermectin [PMID 32959892]; methyl methanesulfonate [PMID 23649840]; nickel sulfate [PMID 22714537].
SNX5 is affected by ozone [PMID 32699268, 32845096, 35430440]; piroxicam [PMID 21858171]; silicon dioxide [PMID 19073995, 25351596]; sodium arsenite [PMID 22714537, 29319823]; trichostatin A [PMID 24935251]; valproic acid [PMID 17292431, 23179753, 25979313, 29154799]; volatile organic compound [PMID 32699268].